Complex: Smad2-Smad4 complex
Species: Mus musculus
Database: CORUM
Description: Preferential formation of the R-Smad/Smad4 heterotrimer over the R-Smad homotrimer is largely enthalpy driven, contributed by the unique presence of strong electrostatic interactions within the heterotrimeric interfaces.
Functions: regulation of RNA biosynthetic process; regulation of transcription, DNA-templated; transforming growth factor beta receptor signaling pathway; nucleus
Purification: isothermal titration calorimetry;  x-ray crystallography;  ion exchange chromatography
Reference: PMID 15350224

Subunits (2):
- Smad2 (SMAD family member 2): Mothers against decapentaplegic homolog 2
- Smad4 (SMAD family member 4): Mothers against decapentaplegic homolog 4
